EC 2.7.13.3: histidine kinase (BRENDA) (part 1 of 16)

Protein in Escherichia coli: envZ (P0AEJ4) [Roberts 1994, Comeau 1985, Forst 1987, Kanamaru 1990, Mizuno 1982, Tanaka 1998, Tokishita 1992, Tomomori 1999, Cai 2003, Ferris 2014]; barA (P0AEC7) [Pernestig 2003, Nagasawa 1992, Pernestig 2001, Suzuki 2002]; A0A0H2V5G6, A0A0H2V5U0, A0A0H2V5U2, A0A0H2V759, A0A0H2V7C4, A0A0H2V7H2, A0A0H2V832, A0A0H2V920, A0A0H2V999, A0A0H2VA69, A0A0H2VAX5, A0A0H2VBC5, A0A0H2VBI7, A0A0H2VBT9, A0A0H2VCD4, A0A0H2VD14, A0A0H2VD53, A0A0H2VD68, A0A0H2VDZ7, A0A0H2VFL1, cpxA (P0AE83), barA (P0AEC7), dcuS (P59340), phoQ (Q8FIB8), cusS (Q8FK37) (A0A0H2V5G6: O6; A0A0H2V5U0: O6; A0A0H2V5U2: O6; A0A0H2V759: O6; A0A0H2V7C4: O6; A0A0H2V7H2: O6; A0A0H2V832: O6; A0A0H2V920: O6; A0A0H2V999: O6; A0A0H2VA69: O6; A0A0H2VAX5: O6; A0A0H2VBC5: O6; A0A0H2VBI7: O6; A0A0H2VBT9: O6; A0A0H2VCD4: O6; A0A0H2VD14: O6; A0A0H2VD53: O6; A0A0H2VD68: O6; A0A0H2VDZ7: O6; A0A0H2VFL1: O6; dcuS (P59340): O6; phoQ (Q8FIB8): O6; cusS (Q8FK37): O6) [Welch 2002]; barA (P0AEC7), narQ (P27896), evgS (P30855) [Yamamoto 1997a]; arcB (P0AEC3), envZ (P0AEJ4), glnL (P0AFB6) [Jin 2002]; glnL (P0AFB6) [Miranda-Rios 1987, Ninfa 1991, Rocha 1985, Ueno-Nishio 1984]; cpxA (P0AE83), glnL (P0AFB6) [Plunkett 1993]; cheA (P07363) [Kofoid 1991, McEvoy 1998, McEvoy 1996, McNally 1991, Mutoh 1986, Oosawa 1988, Welch 1998, Zhou 1997, Zhou 1996a]; cpxA (P0AE83) [Albin 1986, Rainwater 1990, Weber 1988]; phoR (P08400) [Makino 1986, Scholten 1993, Yamada 1990]; creC (P08401) [Amemura 1990, Amemura 1986, Drury 1988]; creC (P08401), dcuS (P0AEC8), basS (P30844), torS (P39453) [Burland 1995]; uhpB (P09835) [Burland 1993, Friedrich 1987, Island 1992]; studied in [Nohno 1989, Noji 1989, Stewart 1989, Khorchid 2005, Qin 2003, Boyd 2000, Khorchid 2006, Filippou 2008, Scheu 2008, Buelow 2010, Bouillet 2020, Sato 2017]; rcsC (P0DMC6) [Jayaratne 1993]; rcsC (P0DMC5) [Stout 1990]; zraS (P14377) (K-12) [Blattner 1993]; zraS (P14377) [Leonhartsberger 2001]; dcuS (P0AEC8), zraS (P14377) [Stoker 1989]; evgS (P30855) [Perraud 1998, Kato 2000, Utsumi 1992, Utsumi 1994, Sen 2017]; rstB (P18392) [Aiba 1996, Hill 1989, Roecklein 1991, Roecklein 1992]; kdpD (P21865) [Walderhaug 1992, Zimmann 1995]; arcB (P0AEC3) [Georgellis 1998, Georgellis 1997, Iuchi 1990, Kato 1998, Kato 1997, Kato 1999, Kwon 2000]; phoQ (P23837) [Kasahara 1992]; narQ (P27896) [Chiang 1992, Rabin 1992]; basS (P30844), baeS (P30847) [Nagasawa 1993]; dcuS (P0AEC8) [Golby 1999, Janausch 2002, Zientz 1998, Etzkorn 2008]; torS (P39453) [Ansaldi 2001, Jourlin 1997, Jourlin 1996, Simon 1994, Moore 2009]
Protein in Escherichia coli: qseC (P40719), qseC (Q8X524) (qseC (Q8X524): O157:H7) [Sperandio 2002]; cusS (P77485) [Munson 2000, Affandi 2016]; dpiB (P77510) [Ingmer 1998]; atoS (Q06067) [Canellakis 1993]; cpxA (P0AE83), barA (P0AEC7), dcuS (P0AEC8), glnL (P0AFB6), torS (P58356), arcB (P58363), evgS (P58402), qseC (Q8X524), zraS (Q8X614) (torS (P58356): O157:H7; arcB (P58363): O157:H7; evgS (P58402): O157:H7; qseC (Q8X524): O157:H7; zraS (Q8X614): O157:H7) [Perna 2001]; cpxA (P0AE83), barA (P0AEC7), glnL (P0AFB6), torS (P58356), arcB (P58363), evgS (P58402), qseC (Q8X524) (torS (P58356): O157:H7; arcB (P58363): O157:H7; evgS (P58402): O157:H7; qseC (Q8X524): O157:H7) [Hayashi 2001]; cheA (P07363), phoR (P08400), arcB (P0AEC3), barA (P0AEC7), envZ (P0AEJ4), rcsC (P0DMC5), rstB (P18392), kdpD (P21865), phoQ (P23837), narQ (P27896), baeS (P30847), evgS (P30855), torS (P39453), qseC (P40719), cusS (P77485), dpiB (P77510), atoS (Q06067), zraS (Q8X614) (zraS (Q8X614): O157:H7) [Blattner 1997]; kdpD (P21865), phoQ (P23837), cusS (P77485), dpiB (P77510) [Oshima 1996]; cheA (P07363), rcsC (P0DMC5), baeS (P30847), atoS (Q06067) [Itoh 1996]; strains ATCC 25922 and ATCC 43300 [Mueller-Premru 2009]; narX (P0AFA2) [Cheung 2009b]; cusS (P77485) (W3110) [Gudipaty 2014]; evgS (P30855) (strains KMY1 and MG1655) [Eguchi 2014]; cpxA (P0AE82) [Mechaly 2017]
Natural substrates and products in Escherichia coli: E. coli BarA-UvrY two-component system is required for efficient switching between glycolytic and gluconeogenic carbon sources [Pernestig 2003]; enzyme is involved in adaptive responses in E. coli [Nagasawa 1992]; purified BarA protein is able to autophosphorylate when incubated with [gamma-(32)P]ATP but not with [alpha-(32)P]ATP or [gamma-(32)P]GTP. Phosphorylated BarA, in turn, acts as an efficient phosphoryl group donor to UvrY. BarA and UvrY constitute a new two-component system for gene regulation in Escherichia coli [Pernestig 2001]; BarA/UvrY system activated biofilm formation. UvrY resides downstream from csrA in a signaling pathway for csrB and CsrA stimulates UvrY-dependent activation of csrB expression by BarA-dependent and BarA-independent mechanisms [Suzuki 2002]; enzyme controls the osmoregulated biosynthesis of the porin proteins OmpF and OmpC [Comeau 1985]; the protein is involved in osmoregulation of OmpF and OmpC. EnvZ is considered to be an osmosensor which transmits signals across the membrane to OmpR, a transcriptional activator for ompF and ompC [Forst 1987]; EnvZ modulates expression of the ompF and ompC genes through phosphotransfer signal transduction in Escherichia coli [Tokishita 1992]; the enzyme plays a central role in osmoregulation, a cellular adaptation process involving the His-Asp phosphorelay signal transduction system. Dimerization of the transmembrane protein is essential for its autophosphorylation and phosphorelay signal transduction functions [Tomomori 1999]; the enzyme plays an important role in coupling signals received from membrane-bound receptors to changes in the swimming behavior of the cells in order to respond appropriately to environmental signals [McEvoy 1996]; a complex of the proteins CheA (CheAL and CheAS) and CheW constitutes a functional unit that responds to the signaling state of the chemoreceptors. The autophosphorylation rate of CheAL is much greater when CheAL and CheAS are complexed with CheW. Moreover, the presence of mutant chemoreceptors that cause cells to tumble increases this rate. At wild-type levels of expression, the isolated CheAL/CheAS/CheW complex accounts for about 10% of the total number of CheAL, CheAS, and CheW molecules and exists in a 1:1:1 stoichiometry. This complex is also required for CheAL/CheAS and CheW binding to the phosphorylation substrate, CheY [McNally 1991]; CpxA functions as a transmembrane sensory protein [Weber 1988]
Natural substrates and products in Escherichia coli: enzyme has an enhancing effect on the transcription of phoA, primary function may not be connected to the phosphate regulon [Drury 1988]; UhpB and perhaps UhpC play both positive and negative roles in the control of uhpT transcription [Island 1992]; narL and narX mediate nitrate induction of nitrate reductase synthesis and nitrate repression of fumarate reductase synthesis [Stewart 1989]; RcsC is the sensor components of the two-component regulatory system which regulates expression of the slime polysaccharide colanic acid. rcs system is essential for expression of high levels of the group I capsular polysaccharide in lon+ E. coli K30 [Jayaratne 1993]; colanic acid capsule synthesis in Escherichia coli K-12 is regulated by RcsB and RcsC. RcsC acts as the sensor and RcsB acts as the receiver or effector to stimulate capsule synthesis from cps genes [Stout 1990]; the HydH/G system senses high periplasmic Zn2+ and Pb2+ concentrations and contributes to metal tolerance by activating the expression of zraP [Leonhartsberger 2001]; the two-component sensor-effector system KdpD /KdpE controls expression of the kdpABC operon [Walderhaug 1992, Zimmann 1995]; ArcA + ATP -> ? (ArcB undergoes autophosphorylation at the expense of ATP and subsequently transphosphorylates its cognate response regulator ArcA through a His to Asp to His to Asp phosphorelay pathway) [Georgellis 1998]; ArcA + ATP -> ? (the ArcB and ArcA proteins constitute a two-component signal transduction system that plays a broad role in transcriptional regulation. Under anoxic or environmentally reducing conditions, the sensor kinase ArcB is stimulated to autophosphorylate at the expense of ATP and subsequently transphosphorylates the response regulator ArcA) [Georgellis 1997]; ArcA + ATP -> ? (the arcB gene encodes a sensor-regulator protein for anaerobic repression of the arc modulon) [Iuchi 1990]; ArcA + ATP -> ? (phosphoryl group transfer from phosphorylated ArcB to ArcA, signal transmission occurs solely by His-Asp-His-Asp phosphorelay) [Kwon 2000]; narQ is a nitrate sensor for nitrate-dependent gene regulation in Escherichia coli [Chiang 1992]; either of two functionally redundant sensor proteins, NarX and NarQ, is sufficient for nitrate regulation in Escherichia coli K-12. NarQ and NarX may have subtle functional differences [Rabin 1992]; enzyme is involved in signal transduction [Utsumi 1992]; periplasmic loop of DcuS serves as a C4-dicarboxylate sensor. The cytosolic region of DcuS contains two domains: a central PAS domain possibly acting as a second sensory domain and a C-terminal transmitter domain [Golby 1999]
Natural substrates and products in Escherichia coli: the two-component regulatory system DcuSR of Escherichia coli controls the expression of genes of C4-dicarboxylate metabolism in response to extracellular C4-dicarboxylates such as fumarate or succinate. The phosphoryl group of DcuS is rapidly transferred to the response regulator DcuR. Upon phosphorylation, DcuR binds specifically to dcuB promoter DNA [Janausch 2002]; the genes encoding the anaerobic fumarate respiratory system are transcriptionally regulated by C4-dicarboxylates. The regulation is effected by a two-component regulatory system, DcuSR, consisting of a sensory histidine kinase DcuS and a response regulator DcuR [Zientz 1998]; TorS is a sensor that contains three phosphorylation sites and transphosphorylates TorR via a four-step phosphorelation, His443--Asp723--His850--Asp(TorR) [Ansaldi 2001]; the TorS/TorR two-component system induces the expression of the tor structural operon encoding the trimethylamine N-oxide reductase respiratory system in response to substrate availability. TorS belongs to a sensor subfamily that includes a classical transmitter domain, a receiver, and a C-terminal alternative transmitter domain [Jourlin 1997]; TorS mediates the induction of the tor structural genes in response to trimethylamine N-oxide [Jourlin 1996]; QseBC is a two-component regulatory system involved in the regulation of flagella and motility by quorum sensing in E. coli strains EHEC and K-12 [Sperandio 2002]; expression of cusC is induced by high concentrations of copper ions, the cusRS two-component signal transduction system is required for copper-induced expression of pcoE, a plasmid-borne gene from the E. coli copper resistance operon pco. The genes cusRS are also required for the copper-dependent expression of at least one chromosomal gene, designated cusC, which is allelic to the recently identified virulence gene ibeB in E. coli K1. The cus locus may comprise a copper ion efflux system [Munson 2000]; the two-component systemDpiA/DpiB is involved in regulation of plasmid inheritance [Ingmer 1998]; the antizyme is a bifunctional protein serving as both an inhibitor of polyamine biosynthesis as well as a transcriptional regulator of an as yet unknown set of genes [Canellakis 1993]; deletion of PilS results in a non-pilated phenotype [Boyd 2000]; DcuS is the C4-dicarboxylate sensor of Escherichia coli catalyzing transmembrane sensing [Etzkorn 2008]

References:
[Roberts 1994] Roberts, D.L.; Bennett, D.W.; Forst, S.A. Identification of the site of phosphorylation on the osmosensor, EnvZ, of Escherichia coli (1994), J. Biol. Chem., 269, 8728-8733.
[Pernestig 2003] Pernestig, A.K.; Georgellis, D.; Romeo, T.; Suzuki, K.; Tomenius, H.; Normark, S.; Melefors, O. The Escherichia coli BarA-UvrY two-component system is needed for efficient switching between glycolytic and gluconeogenic carbon sources (2003), J. Bacteriol., 185, 843-853.
[Nagasawa 1992] Nagasawa, S.; Tokishita, S.; Aiba, H.; Mizuno, T. A novel sensor-regulator protein that belongs to the homologous family of signal-transduction proteins involved in adaptive responses in Escherichia coli (1992), Mol. Microbiol., 6, 799-807.
[Pernestig 2001] Pernestig, A.K.; Melefors, O.; Georgellis, D. Identification of UvrY as the cognate response regulator for the BarA sensor kinase in Escherichia coli (2001), J. Biol. Chem., 276, 225-231.
[Suzuki 2002] Suzuki, K.; Wang, X.; Weilbacher, T.; Pernestig, A.K.; Melefors, O.; Georgellis, D.; Babitzke, P.; Romeo, T. Regulatory circuitry of the CsrA/CsrB and BarA/UvrY systems of Escherichia coli (2002), J. Bacteriol., 184, 5130-5140.
[Welch 2002] Welch, R.A.; Burland, V.; Plunkett, G.III; Redford, P.; Roesch, P.; Rasko, D.; Buckles, E.L.; Liou, S.R.; Boutin, A.; Hackett, J.; Stroud, D.; Mayhew, G.F.; Rose, D.J.; Zhou, S.; Schwartz, D.C.; Perna, N.T.; Mobley, H.L.T.; Donnenberg, M.S.; Blattner, F.R. Extensive mosaic structure revealed by the complete genome sequence of uropathogenic Escherichia coli (2002), Proc. Natl. Acad. Sci. USA, 99, 17020-17024.
[Yamamoto 1997a] Yamamoto, Y.; Aiba, H.; Baba, T.; Hayashi, K.; et al. Construction of a contiguous 874-kb sequence of the Escherichia coli -K12 genome corresponding to 50.0-68.8 min on the linkage map and analysis of its sequence features (1997), DNA Res., 4, 91-113.
[Comeau 1985] Comeau, D.E.; Ikenaka, K.; Tsung, K.L.; Inouye, M. Primary characterization of the protein products of the Escherichia coli ompB locus: structure and regulation of synthesis of the OmpR and EnvZ proteins (1985), J. Bacteriol., 164, 578-584.
[Forst 1987] Forst, S.; Comeau, D.; Norioka, S.; Inouye, M. Localization and membrane topology of EnvZ, a protein involved in osmoregulation of OmpF and OmpC in Escherichia coli (1987), J. Biol. Chem., 262, 16433-16438.
[Jin 2002] Jin, Q.; Yuan, Z.; Xu, J.; Wang, Y.; et al. Genome sequence of Shigella flexneri 2a: insights into pathogenicity through comparison with genomes of Escherichia coli K12 and O157 (2002), Nucleic Acids Res., 30, 4432-4441.
[Kanamaru 1990] Kanamaru, K.; Aiba, H.; Mizuno, T. Transmembrane signal transduction and osmoregulation in Escherichia coli: I. Analysis by site-directed mutagenesis of the amino acid residues involved in phosphotransfer between the two regulatory components, EnvZ and OmpR (1990), J. Biochem., 108, 483-487.
[Mizuno 1982] Mizuno, T.; Wurtzel, E.T.; Inouye, M. Osmoregulation of gene expression. II. DNA sequence of the envZ gene of the ompB operon of Escherichia coli and characterization of its gene product (1982), J. Biol. Chem., 257, 13692-13698.
[Tanaka 1998] Tanaka, T.; Saha, S.K.; Tomomori, C.; Ishima, R.; et al. NMR structure of the histidine kinase domain of the E. coli osmosensor EnvZ (1998), Nature, 396, 88-92.
[Tokishita 1992] Tokishita, S.; Kojima, A.; Mizuno, T. Transmembrane signal transduction and osmoregulation in Escherichia coli: functional importance of the transmembrane regions of membrane-located protein kinase, EnvZ (1992), J. Biochem., 111, 707-713.
[Tomomori 1999] Tomomori, C.; Tanaka, T.; Dutta, R.; Park, H.; et al. Solution structure of the homodimeric core domain of Escherichia coli histidine kinase EnvZ (1999), Nat. Struct. Biol., 6, 729-734.
[Miranda-Rios 1987] Miranda-Rios, J.; Sanchez-Pescador, R.; Urdea, M.; Covarrubias, A.A. The complete nucleotide sequence of the glnALG operon of Escherichia coli K12 (1987), Nucleic Acids Res., 15, 2757-2770.
[Ninfa 1991] Ninfa, A.J.; Bennett, R.L. Identification of the site of autophosphorylation of the bacterial protein kinase/phosphatase NRII (1991), J. Biol. Chem., 266, 6888-6893.
[Plunkett 1993] Plunkett, G.3rd; Burland, V.; Daniels, D.L.; Blattner, F.R. Analysis of the Escherichia coli genome. III. DNA sequence of the region from 87.2 to 89.2 minutes (1993), Nucleic Acids Res., 21, 3391-3398.
[Rocha 1985] Rocha, M.; Vazquez, M.; Garciarrubio, A.; Covarrubias, A.A. Nucleotide sequence of the glnA-glnL intercistronic region of Escherichia coli (1985), Gene, 37, 91-99.
[Ueno-Nishio 1984] Ueno-Nishio, S.; Mango, S.; Reitzer, L.J.; Magasanik, B. Identification and regulation of the glnL operator-promoter of the complex glnALG operon of Escherichia coli (1984), J. Bacteriol., 160, 379-384.
[Kofoid 1991] Kofoid, E.C.; Parkinson, J.S. Tandem translation starts in the cheA locus of Escherichia coli (1991), J. Bacteriol., 173, 2116-2119.
[McEvoy 1998] McEvoy, M.M.; Hausrath, A.C.; Randolph, G.B.; Remington, S.J.; Dahlquist, F.W. Two binding modes reveal flexibility in kinase/response regulator interactions in the bacterial chemotaxis pathway (1998), Proc. Natl. Acad. Sci. USA, 95, 7333-7338.
[McEvoy 1996] McEvoy, M.M.; Muhandiram, D.R.; Kay, L.E.; Dahlquist, F.W. Structure and dynamics of a CheY-binding domain of the chemotaxis kinase CheA determined by nuclear magnetic resonance spectroscopy (1996), Biochemistry, 35, 5633-5640.
[McNally 1991] McNally, D.F.; Matsumura, P. Bacterial chemotaxis signaling complexes: formation of a CheA/CheW complex enhances autophosphorylation and affinity for CheY (1991), Proc. Natl. Acad. Sci. USA, 88, 6269-6273.
[Mutoh 1986] Mutoh, N.; Simon, M.I. Nucleotide sequence corresponding to five chemotaxis genes in Escherichia coli (1986), J. Bacteriol., 165, 161-166.
[Oosawa 1988] Oosawa, K.; Hess, J.F.; Simon, M.I. Mutants defective in bacterial chemotaxis show modified protein phosphorylation (1988), Cell, 53, 89-96.
[Welch 1998] Welch, M.; Chinardet, N.; Mourey, L.; Birck, C.; Samama, J.P. Structure of the CheY-binding domain of histidine kinase CheA in complex with CheY (1998), Nat. Struct. Biol., 5, 25-29.
[Zhou 1997] Zhou, H.; Dahlquist, F.W. Phosphotransfer site of the chemotaxis-specific protein kinase CheA as revealed by NMR (1997), Biochemistry, 36, 699-710.
[Zhou 1996a] Zhou, H.; McEvoy, M.M.; Lowry, D.F.; Swanson, R.V.; Simon, M.I.; Dahlquist, F.W. Phosphotransfer and CheY-binding domains of the histidine autokinase CheA are joined by a flexible linker (1996), Biochemistry, 35, 433-443.
[Albin 1986] Albin, R.; Weber, R.; Silverman, P.M. The Cpx proteins of Escherichia coli K12. Immunologic detection of the chromosomal cpxA gene product (1986), J. Biol. Chem., 261, 4698-4705.
[Rainwater 1990] Rainwater, S.; Silverman, P.M. The Cpx proteins of Escherichia coli K-12: evidence that cpxA, ecfB, ssd, and eup mutations all identify the same gene (1990), J. Bacteriol., 172, 2456-2461.
[Weber 1988] Weber, R.F.; Silverman, P.M. The cpx proteins of Escherichia coli K12. Structure of the cpxA polypeptide as an inner membrane component (1988), J. Mol. Biol., 203, 467-478.
[Makino 1986] Makino, K.; Shinagawa, H.; Amemura, M.; Nakata, A. Nucleotide sequence of the phoR gene, a regulatory gene for the phosphate regulon of Escherichia coli (1986), J. Mol. Biol., 192, 549-556.
[Scholten 1993] Scholten, M.; Tommassen, J. Topology of the PhoR protein of Escherichia coli and functional analysis of internal deletion mutants (1993), Mol. Microbiol., 8, 269-275.
[Yamada 1990] Yamada, M.; Makino, K.; Shinagawa, H.; Nakata, A. Regulation of the phosphate regulon of Escherichia coli: properties of phoR deletion mutants and subcellular localization of PhoR protein (1990), Mol. Gen. Genet., 220, 366-372.
[Amemura 1990] Amemura, M.; Makino, K.; Shinagawa, H.; Nakata, A. Cross talk to the phosphate regulon of Escherichia coli by PhoM protein: PhoM is a histidine protein kinase and catalyzes phosphorylation of PhoB and PhoM-open reading frame 2 (1990), J. Bacteriol., 172, 6300-6307.
[Amemura 1986] Amemura, M.; Makino, K.; Shinagawa, H.; Nakata, A. Nucleotide sequence of the phoM region of Escherichia coli: four open reading frames may constitute an operon (1986), J. Bacteriol., 168, 294-302.
[Burland 1995] Burland, V.; Plunkett, G.; Sofia, H.J.; Daniels, D.L.; Blattner, F.R. Analysis of the Escherichia coli genome VI: DNA sequence of the region from 92.8 through 100 minutes (1995), Nucleic Acids Res., 23, 2105-2119.
[Drury 1988] Drury, L.S.; Buxton, R.S. Identification and sequencing of the Escherichia coli cet gene which codes for an inner membrane protein, mutation of which causes tolerance to colicin E2 (1988), Mol. Microbiol., 2, 109-119.
[Burland 1993] Burland, V.; Plunkett, G.; Daniels, D.L.; Blattner, F.R. DNA sequence and analysis of 136 kilobases of the Escherichia coli genome: organizational symmetry around the origin of replication (1993), Genomics, 16, 551-561.
[Friedrich 1987] Friedrich, M.J.; Kadner, R.J. Nucleotide sequence of the uhp region of Escherichia coli (1987), J. Bacteriol., 169, 3556-3563.
[Island 1992] Island, M.D.; Wei, B.Y.; Kadner, R.J. Structure and function of the uhp genes for the sugar phosphate transport system in Escherichia coli and Salmonella typhimurium (1992), J. Bacteriol., 174, 2754-2762.
[Nohno 1989] Nohno, T.; Noji, S.; Taniguchi, S.; Saito, T. The narX and narL genes encoding the nitrate-sensing regulators of Escherichia coli are homologous to a family of prokaryotic two-component regulatory genes (1989), Nucleic Acids Res., 17, 2947-2957.
[Noji 1989] Noji, S.; Nohno, T.; Saito, T.; Taniguchi, S. The narK gene product participates in nitrate transport induced in Escherichia coli nitrate-respiring cells (1989), FEBS Lett., 252, 139-143.
[Stewart 1989] Stewart, V.; Parales, J.Jr.; Merkel, S.M. Structure of genes narL and narX of the nar (nitrate reductase) locus in Escherichia coli K-12 (1989), J. Bacteriol., 171, 2229-2234.
[Jayaratne 1993] Jayaratne, P.; Keenleyside, W.J.; MacLachlan, P.R.; Dodgson, C.; Whitfield, C. Characterization of rcsB and rcsC from Escherichia coli O9:K30:H12 and examination of the role of the rcs regulatory system in expression of group I capsular polysaccharides (1993), J. Bacteriol., 175, 5384-5394.
[Stout 1990] Stout, V.; Gottesman, S. RcsB and RcsC: a two-component regulator of capsule synthesis in Escherichia coli (1990), J. Bacteriol., 172, 659-669.
[Blattner 1993] Blattner, F.R.; Burland, V.; Plunkett, G.; Sofia, H.J.; Daniels, D.L. Analysis of the Escherichia coli genome. IV. DNA sequence of the region from 89.2 to 92.8 minutes (1993), Nucleic Acids Res., 21, 5408-5417.
[Leonhartsberger 2001] Leonhartsberger, S.; Huber, A.; Lottspeich, F.; Bock, A. The hydH/G Genes from Escherichia coli code for a zinc and lead responsive two-component regulatory system (2001), J. Mol. Biol., 307, 93-105.
[Stoker 1989] Stoker, K.; Reijnders, W.N.; Oltmann, L.F.; Stouthamer, A.H. Initial cloning and sequencing of hydHG, an operon homologous to ntrBC and regulating the labile hydrogenase activity in Escherichia coli K-12 (1989), J. Bacteriol., 171, 4448-4456.
[Perraud 1998] Perraud, A.L.; Kimmel, B.; Weiss, V.; Gross, R. Specificity of the BvgAS and EvgAS phosphorelay is mediated by the C-terminal HPt domains of the sensor proteins (1998), Mol. Microbiol., 27, 875-887.
[Aiba 1996] Aiba, H.; Baba, T.; Hayashi, K.; et al. A 570-kb DNA sequence of the Escherichia coli K-12 genome corresponding to the 28.0-40.1 min region on the linkage map (1996), DNA Res., 3, 363-377.
[Hill 1989] Hill, T.M.; Tecklenburg, M.L.; Pelletier, A.J.; Kuempel, P.L. Tus, the trans-acting gene required for termination of DNA replication in Escherichia coli, encodes a DNA-binding protein (1989), Proc. Natl. Acad. Sci. USA, 86, 1593-1597.
[Roecklein 1991] Roecklein, B.; Pelletier, A.; Kuempel, P. The tus gene of Escherichia coli: autoregulation, analysis of flanking sequences and identification of a complementary system in Salmonella typhimurium (1991), Res. Microbiol., 142, 169-175.
[Roecklein 1992] Roecklein, B.A.; Kuempel, P.L. In vivo characterization of tus gene expression in Escherichia coli (1992), Mol. Microbiol., 6, 1655-1661.
[Walderhaug 1992] Walderhaug, M.O.; Polarek, J.W.; Voelkner, P.; Daniel, J.M.; Hesse, J.E.; Altendorf, K.; Epstein, W. KdpD and KdpE, proteins that control expression of the kdpABC operon, are members of the two-component sensor-effector class of regulators (1992), J. Bacteriol., 174, 2152-2159.
[Zimmann 1995] Zimmann, P.; Puppe, W.; Altendorf, K. Membrane topology analysis of the sensor kinase KdpD of Escherichia coli (1995), J. Biol. Chem., 270, 28282-28288.
[Georgellis 1998] Georgellis, D.; Kwon, O.; De Wulf, P.; Lin, E.C. Signal decay through a reverse phosphorelay in the Arc two-component signal transduction system (1998), J. Biol. Chem., 273, 32864-32869.
[Georgellis 1997] Georgellis, D.; Lynch, A.S.; Lin, E.C. In vitro phosphorylation study of the arc two-component signal transduction system of Escherichia coli (1997), J. Bacteriol., 179, 5429-5435.
[Iuchi 1990] Iuchi, S.; Matsuda, Z.; Fujiwara, T.; Lin, E.C. The arcB gene of Escherichia coli encodes a sensor-regulator protein for anaerobic repression of the arc modulon (1990), Mol. Microbiol., 4, 715-727.
[Kato 1998] Kato, M.; Mizuno, T.; Hakoshima, T. Crystallization of a complex between a novel C-terminal transmitter, HPt domain, of the anaerobic sensor kinase ArcB and the chemotaxis response regulator CheY (1998), Acta Crystallogr. Sect. D, 54, 140-142.
[Kato 1997] Kato, M.; Mizuno, T.; Shimizu, T.; Hakoshima, T. Insights into multistep phosphorelay from the crystal structure of the C-terminal HPt domain of ArcB (1997), Cell, 88, 717-723.
[Kato 1999] Kato, M.; Mizuno, T.; Shimizu, T.; Hakoshima, T. Refined structure of the histidine-containing phosphotransfer (HPt) domain of the anaerobic sensor kinase ArcB from Escherichia coli at 1.57 A resolution (1999), Acta Crystallogr. Sect. D, 55, 1842-1849.
[Kwon 2000] Kwon, O.; Georgellis, D.; Lin, E.C. Phosphorelay as the sole physiological route of signal transmission by the arc two-component system of Escherichia coli (2000), J. Bacteriol., 182, 3858-3862.
[Kasahara 1992] Kasahara, M.; Nakata, A.; Shinagawa, H. Molecular analysis of the Escherichia coli phoP-phoQ operon (1992), J. Bacteriol., 174, 492-498.
[Chiang 1992] Chiang, R.C.; Cavicchioli, R.; Gunsalus, R.P. Identification and characterization of narQ, a second nitrate sensor for nitrate-dependent gene regulation in Escherichia coli (1992), Mol. Microbiol., 6, 1913-1923.
[Rabin 1992] Rabin, R.S.; Stewart, V. Either of two functionally redundant sensor proteins, NarX and NarQ, is sufficient for nitrate regulation in Escherichia coli K-12 (1992), Proc. Natl. Acad. Sci. USA, 89, 8419-8423.
[Nagasawa 1993] Nagasawa, S.; Ishige, K.; Mizuno, T. Novel members of the two-component signal transduction genes in Escherichia coli (1993), J. Biochem., 114, 350-357.
[Kato 2000] Kato, A.; Ohnishi, H.; Yamamoto, K.; Furuta, E.; Tanabe, H.; Utsumi, R. Transcription of emrKY is regulated by the EvgA-EvgS two-component system in Escherichia coli K-12 (2000), Biosci. Biotechnol. Biochem., 64, 1203-1209.
[Utsumi 1992] Utsumi, R.; Katayama, S.; Ikeda, M.; Igaki, S.; Nakagawa, H.; Miwa, A.; Taniguchi, M.; Noda, M. Cloning and sequence analysis of the evgAS genes involved in signal transduction of Escherichia coli K-12 (1992), Nucleic Acids Symp. Ser., 1992, 149-150.
[Utsumi 1994] Utsumi, R.; Katayama, S.; Taniguchi, M.; Horie, T.; Ikeda, M.; Igaki, S.; Nakagawa, H.; Miwa, A.; Tanabe, H.; Noda, M. Newly identified genes involved in the signal transduction of Escherichia coli K-12 (1994), Gene, 140, 73-77.
[Golby 1999] Golby, P.; Davies, S.; Kelly, D.J.; Guest, J.R.; Andrews, S.C. Identification and characterization of a two-component sensor-kinase and response-regulator system (DcuS-DcuR) controlling gene expression in response to C4-dicarboxylates in Escherichia coli (1999), J. Bacteriol., 181, 1238-1248.
[Janausch 2002] Janausch, I.G.; Garcia-Moreno, I.; Unden, G. Function of DcuS from Escherichia coli as a fumarate-stimulated histidine protein kinase in vitro (2002), J. Biol. Chem., 277, 39809-39814.
[Zientz 1998] Zientz, E.; Bongaerts, J.; Unden, G. Fumarate regulation of gene expression in Escherichia coli by the DcuSR (dcuSR genes) two-component regulatory system (1998), J. Bacteriol., 180, 5421-5425.
[Ansaldi 2001] Ansaldi, M.; Jourlin-Castelli, C.; Lepelletier, M.; Theraulaz, L.; Mejean, V. Rapid dephosphorylation of the TorR response regulator by the TorS unorthodox sensor in Escherichia coli (2001), J. Bacteriol., 183, 2691-2695.
[Jourlin 1997] Jourlin, C.; Ansaldi, M.; Mejean, V. Transphosphorylation of the TorR response regulator requires the three phosphorylation sites of the TorS unorthodox sensor in Escherichia coli (1997), J. Mol. Biol., 267, 770-777.
[Jourlin 1996] Jourlin, C.; Bengrine, A.; Chippaux, M.; Mejean, V. An unorthodox sensor protein (TorS) mediates the induction of the tor structural genes in response to trimethylamine N-oxide in Escherichia coli (1996), Mol. Microbiol., 20, 1297-1306.
[Simon 1994] Simon, G.; Mejean, V.; Jourlin, C.; Chippaux, M.; Pascal, M.C. The torR gene of Escherichia coli encodes a response regulator protein involved in the expression of the trimethylamine N-oxide reductase genes (1994), J. Bacteriol., 176, 5601-5606.
[Sperandio 2002] Sperandio, V.; Torres, A.G.; Kaper, J.B. Quorum sensing Escherichia coli regulators B and C (QseBC): a novel two-component regulatory system involved in the regulation of flagella and motility by quorum sensing in E. coli (2002), Mol. Microbiol., 43, 809-821.
[Munson 2000] Munson, G.P.; Lam, D.L.; Outten, F.W.; O'Halloran, T.V. Identification of a copper-responsive two-component system on the chromosome of Escherichia coli K-12 (2000), J. Bacteriol., 182, 5864-5871.
[Ingmer 1998] Ingmer, H.; Miller, C.A.; Cohen, S.N. Destabilized inheritance of pSC101 and other Escherichia coli plasmids by DpiA, a novel two-component system regulator (1998), Mol. Microbiol., 29, 49-59.
[Canellakis 1993] Canellakis, E.S.; Paterakis, A.A.; Huang, S.C.; Panagiotidis, C.A.; Kyriakidis, D.A. Identification, cloning, and nucleotide sequencing of the ornithine decarboxylase antizyme gene of Escherichia coli (1993), Proc. Natl. Acad. Sci. USA, 90, 7129-7133.
[Perna 2001] Perna, N.T.; Plunkett, G.; Burland, V.; Mau, B.; Glasner, J.D.; et al. Genome sequence of enterohaemorrhagic Escherichia coli O157:H7 (2001), Nature, 409, 529-533.
[Hayashi 2001] Hayashi, T.; Makino, K.; Ohnishi, M.; Kurokawa, K.; Ishii, K.; et al. Complete genome sequence of enterohemorrhagic Escherichia coli O157:H7 and genomic comparison with a laboratory strain K-12 (2001), DNA Res., 8, 11-22.
[Blattner 1997] Blattner, F.R.; Plunkett, G.; Bloch, C.A.; Perna, N.T.; et al. The complete genome sequence of Escherichia coli K-12 (1997), Science, 277, 1453-1474.
[Oshima 1996] Oshima, T.; Aiba, H.; Baba, T.; Fujita, K.; Hayashi, K.; Honjo, A.; et al. A 718-kb DNA sequence of the Escherichia coli K-12 genome corresponding to the 12.7-28.0 min region on the linkage map (1996), DNA Res., 3, 137-155.
[Itoh 1996] Itoh, T.; Aiba, H.; Baba, T.; Hayashi, K.; Inada, T.; Isono, K.; et al. A 460-kb DNA sequence of the Escherichia coli K-12 genome corresponding to the 40.1-50.0 min region on the linkage map (1996), DNA Res., 3, 379-392.
[Khorchid 2005] Khorchid, A.; Inouye, M.; Ikura, M. Structural characterization of Escherichia coli sensor histidine kinase EnvZ: the periplasmic C-terminal core domain is critical for homodimerization (2005), Biochem. J., 385, 255-264.
[Qin 2003] Qin, L.; Cai, S.; Zhu, Y.; Inouye, M. Cysteine-scanning analysis of the dimerization domain of EnvZ, an osmosensing histidine kinase (2003), J. Bacteriol., 185, 3429-3435.
[Cai 2003] Cai, S.J.; Khorchid, A.; Ikura, M.; Inouye, M. Probing catalytically essential domain orientation in histidine kinase EnvZ by targeted disulfide crosslinking (2003), J. Mol. Biol., 328, 409-418.
[Boyd 2000] Boyd, J.M. Localization of the histidine kinase PilS to the poles of Pseudomonas aeruginosa and identification of a localization domain (2000), Mol. Microbiol., 36, 153-162.
[Khorchid 2006] Khorchid, A.; Ikura, M. Bacterial histidine kinase as signal sensor and transducer (2006), Int. J. Biochem. Cell Biol., 38, 307-312.
[Etzkorn 2008] Etzkorn, M.; Kneuper, H.; Duennwald, P.; Vijayan, V.; Kraemer, J.; Griesinger, C.; Becker, S.; Unden, G.; Baldus, M. Plasticity of the PAS domain and a potential role for signal transduction in the histidine kinase DcuS (2008), Nat. Struct. Mol. Biol., 15, 1031-1039.
[Moore 2009] Moore, J.O.; Hendrickson, W.A. Structural analysis of sensor domains from the TMAO-responsive histidine kinase receptor TorS (2009), Structure, 17, 1195-1204.
[Filippou 2008] Filippou, P.S.; Kasemian, L.D.; Panagiotidis, C.A.; Kyriakidis, D.A. Functional characterization of the histidine kinase of the E. coli two-component signal transduction system AtoS-AtoC (2008), Biochim. Biophys. Acta, 1780, 1023-1031.
[Mueller-Premru 2009] Mueller-Premru, M.; Zidar, N.; Spik, V.C.; Krope, A.; Kikelj, D. Benzoxazine series of histidine kinase inhibitors as potential antimicrobial agents with activity against enterococci (2009), Chemotherapy, 55, 414-417.
[Scheu 2008] Scheu, P.; Sdorra, S.; Liao, Y.F.; Wegner, M.; Basche, T.; Unden, G.; Erker, W. Polar accumulation of the metabolic sensory histidine kinases DcuS and CitA in Escherichia coli (2008), Microbiology, 154, 2463-2472.
[Buelow 2010] Buelow, D.R.; Raivio, T.L. Three (and more) component regulatory systems - auxiliary regulators of bacterial histidine kinases (2010), Mol. Microbiol., 75, 547-566.
[Cheung 2009b] Cheung, J.; Hendrickson, W.A. Structural analysis of ligand stimulation of the histidine kinase NarX (2009), Structure, 17, 190-201.
[Affandi 2016] Affandi, T.; Issaian, A.V.; McEvoy, M.M. The structure of the periplasmic sensor domain of the histidine kinase CusS shows unusual metal ion coordination at the dimeric interface (2016), Biochemistry, 55, 5296-5306.
[Gudipaty 2014] Gudipaty, S.A.; McEvoy, M.M. The histidine kinase CusS senses silver ions through direct binding by its sensor domain (2014), Biochim. Biophys. Acta, 1844, 1656-1661.
[Eguchi 2014] Eguchi, Y.; Utsumi, R. Alkali metals in addition to acidic pH activate the EvgS histidine kinase sensor in Escherichia coli (2014), J. Bacteriol., 196, 3140-3149.
[Ferris 2014] Ferris, H.U.; Coles, M.; Lupas, A.N.; Hartmann, M.D. Crystallographic snapshot of the Escherichia coli EnvZ histidine kinase in an active conformation (2014), J. Struct. Biol., 186, 376-379.
[Sen 2017] Sen, H.; Aggarwal, N.; Ishionwu, C.; Hussain, N.; Parmar, C.; Jamshad, M.; Bavro, V.N.; Lund, P.A. Structural and functional analysis of the Escherichia coli acid-sensing histidine kinase EvgS (2017), J. Bacteriol., 199, e00310 .
[Bouillet 2020] Bouillet, S.; Wu, T.; Chen, S.; Stock, A.M.; Gao, R. Structural asymmetry does not indicate hemiphosphorylation in the bacterial histidine kinase CpxA (2020), J. Biol. Chem., 295, 8106-8117 .
[Sato 2017] Sato, T.; Takano, A.; Hori, N.; Izawa, T.; Eda, T.; Sato, K.; Umekawa, M.; Miyagawa, H.; Matsumoto, K.; Muramatsu-Fujishiro, A.; Matsumoto, K.; Matsuoka, S.; Hara, H. Role of the inner-membrane histidine kinase RcsC and outer-membrane lipoprotein RcsF in the activation of the Rcs phosphorelay signal transduction system in Escherichia coli (2017), Microbiology, 163, 1071-1080 .
[Mechaly 2017] Mechaly, A.E.; Soto Diaz, S.; Sassoon, N.; Buschiazzo, A.; Betton, J.M.; Alzari, P.M. Structural coupling between autokinase and phosphotransferase reactions in a bacterial histidine kinase (2017), Structure, 25, 939-944.e3 .